Organism: Homo sapiens
Source: UbiBrowser, known E3 ligase substrates

Substrates (5):
- SASS6 (SAS-6 centriolar assembly protein): PMID 21725316
- EPS8 (EGFR pathway substrate 8, signaling adaptor): PMID 24658274
- TSC2 (TSC complex subunit 2): PMID 18381890
- DLEC1 (DLEC1 cilia and flagella associated protein): PMID 24658274
- DLC1 (DLC1 Rho GTPase activating protein): PMID 4306233

E3 family: F-box
E3 ubiquitin ligase: FBXW5 (F-box and WD repeat domain containing 5)
